One lipid class (a kind of Ganglioside), from SwissLipids.
SMILES: O[C@H](*)[C@H](CO[*])NC(*)=O

Name of this entry: Ganglioside GD2.